Pathway figure: DNA Damage and Activation of cGAS/STING Pathway Induce Tumor Microenvironment Remodeling
Paper: DNA Damage and Activation of cGAS/STING Pathway Induce Tumor Microenvironment Remodeling. Rong Shen, et al. Front Cell Dev Biol. 2021;9:828657. PMC8900217, F1
Possible Homo sapiens genes, matched automatically to the figure's text: CGAS, IRF3, TBK1

Caption: The cGAS/STING signaling pathway. cGAS consists of an N-terminal domain and a C-terminal domain that contains two lobes and a catalytic domain. The tumor cells are damaged under various stresses (the box on the right); the free self-DNA from the nucleus, mitochondria, and dying tumor cells bind to and activate cGAS, and catalyze the synthesis cGAMP. cGAMP binds to and changes the conformation of STING, and then STING transfers from ER to Golgi apparatus and is phosphorylated by adjacent activated TBK1. Subsequently, IRF3 and NFκB are phosphorylated by TBK1 and translocate into the nucleus to regulate IFN-I and inflammatory cytokine generation.
